Pathway figure: Genetic and lipidomic analyses suggest that Nostoc punctiforme, a plant-symbiotic cyanobacterium, does not produce sphingolipids
Paper: Genetic and lipidomic analyses suggest that Nostoc punctiforme, a plant-symbiotic cyanobacterium, does not produce sphingolipids. Samuel Belton, et al. Access Microbiol. 2022;4(1):000306. PMC8895605, F1

Caption: Canonical sphingolipid metabolic pathway. The de novo step (entry point) in the pathway, which is catalyzed by serine palmitoyltransferase, is conserved across all sphingolipid-producing organisms. Ceramide (d18 : 1/16 : 0) is a core sphingolipid from which a wide diversity of complex sphingolipids are produced. Alternatively, ceramide may be catabolized into sphingosine (d18 : 1). Phosphorylation of d18 : 1 produces the well-characterized signalling sphingolipid, sphingosine-1-phosphate (S1P). The exit point of the pathway is marked by another pyridoxal phosphate-dependent enzyme, S1P lyase.
